# Albireodelphin
KEGG compound C16354
Also called: Delphinidin 3,3'-diglucoside 5-(6-caffeoyl)glucoside

[Properties]
Formula: C42H47O25
Exact mass: 951.2406
Mol weight: 951.81

[Reactions]
Delphinidin 3-glucoside 5-caffoyl-glucoside + UDP-glucose <=> Albireodelphin + UDP (R07923, EC 2.4.1.238)
Albireodelphin <=> Gentiodelphin (R07924, EC 2.3.1.-)

[Pathways]
Anthocyanin biosynthesis (map00942)
Biosynthesis of secondary metabolites (map01110)

[Classification]
Lipids > PK  Polyketides > PK12 Flavonoids > PK1201 Anthocyanidins
Phytochemical compounds > Flavonoids > Flavonoids > Anthocyanidins and anthocyanins
Glycosides > O-glycosides > Anthocyanin glycosides > Glycosylated delphinidin

[Cross-references]
PubChem: 47205662
ChEBI: 80469
LIPIDMAPS: LMPK12010315
KNApSAcK: C00014781
J-GLOBAL: J660.003D
